Relations of Homo sapiens USP34 in PhosphoSitePlus, through Pathway Commons

USP34 has its phosphorylation controlled by ATM [PMID 17478428, 23749302].